Curated chemical-gene interactions, Comparative Toxicogenomics Database
Organism: Hypomesus transpacificus

The compound results in increased expression of mRNA:
- ACTA2, ACTC1A, AGPAT3, ALDOAA, ALOX12, APOA1A, APOA4, APOA-I-1, APOA-I-2, APOB, APOEB, ATP5F1A, CDC14AA, CHI, CHIA.3, FABP2, GATM, GLUD1B, GNB1A, HERC4, HPX, KRT79, MC6AST2, MYOZ1A, ND5, PGK1, POMC, PPIAB, SELENOP, SMYD1B, SPARC, TGFBI, TMEM38A, TTN.2, TUBA1C (PMID 21072851)

The compound results in decreased expression of mRNA:
- APEX2, CAB39L1, CFL2, CYP46A1, DCT, IDH3G, KCTD5, MARCHF2, PSMA8, PSMC4, SCFD1, TNF, TSPAN7, TXNL1, ZNF503 (PMID 21072851)

The compound affects the expression of mRNA:
- HPX (PMID 21072851)

Compound: cupric chloride (MeSH C029892)
